Pathway: D-alanine degradation
Organism: Acinetobacter baylyi (strain ATCC 33305 / BD413 / ADP1)

Class: Amino-acid degradation

Sub-pathway: NH(3) and pyruvate from D-alanine
Step 1 of 1: D-amino acid dehydrogenase, gene dadA (ACIAD0115), UniProt Q6FFR5, EC 1.4.99.-
  a D-alpha-amino acid + A + H2O = a 2-oxocarboxylate + AH2 + NH4(+) [RHEA:18125]
  Cofactors: FAD
